# TIMM13
Type: protein
Organism: Homo sapiens
Identifier: Q9Y5L4
Protein name: Mitochondrial import inner membrane translocase subunit Tim13

Targets:
TIMM13 is a component of TIM8A-TIM13 mitochondrial intermembrane space protein transporter complex (complex). PMID 37272231
TIMM13 is a component of TIM8B-TIM13 mitochondrial intermembrane space protein transporter complex (complex). PMID 37272231